tbp (ZFIN:ZDB-GENE-030616-563)
GO-CAM causal activity model. Organism: Danio rerio.

Annotated activities:
- tbp has DNA binding [PMID 15062100]
- tbp acts causally upstream of or within DNA-templated transcription initiation [PMID 15062100]
- tbp acts causally upstream of or within transcription by RNA polymerase II [PMID 11250159]